MNXR169898: glutamate--[amino group carrier protein] ligase

Reaction: [amino-group carrier protein]-C-terminal-gamma-(L-glutamyl)-L-glutamate + ADP + phosphate = [amino-group carrier protein]-C-terminal-L-glutamate + ATP + L-glutamate
Not balanced or not checked.
EC numbers: 6.3.2.60 (glutamate--[amino group carrier protein] ligase)

The same reaction in each source database:
- Rhea 52624: [amino-group carrier protein]-C-terminal-L-glutamate + L-glutamate + ATP = [amino-group carrier protein]-C-terminal-gamma-(L-glutamyl)-L-glutamate + ADP + phosphate + H(+)
